Reaction: a beta-(1,4)-mannan oligosaccharide (MNXM1102100) + H2O (WATER) = aldehydo-D-mannose (MNXM1105806) + 16-Alpha-D-Mannan-Backbones (MNXM97674)
Mass and charge balanced.
Compounds:
- a beta-(1,4)-mannan oligosaccharide (MNXM1102100; metacycM:Short-Mannan), C24H40O21*2, charge 0, SMILES [*]O[C@@H]1O[C@H](CO)[C@@H](O[C@@H]2O[C@H](CO)[C@@H](O[C@@H]3O[C@H](CO)[C@@H](O[C@@H]4O[C@H](CO)[C@@H](O[*])[C@H](O)[C@@H]4O)[C@H](O)[C@@H]3O)[C@H](O)[C@@H]2O)[C@H](O)[C@@H]1O
- H2O (WATER; mnx:WATER), H2O, charge 0, SMILES [H]O[H]
- aldehydo-D-mannose (MNXM1105806; chebi:37675), C6H12O6, charge 0, SMILES O=C[C@@H](O)[C@@H](O)[C@H](O)[C@H](O)CO
- 16-Alpha-D-Mannan-Backbones (MNXM97674; seedM:cpd21808), C18H30O16*2, charge 0, SMILES [*]OCC1OC(OCC2OC(OCC3OC(O[*])C(O)C(O)C3O)C(O)C(O)C2O)C(O)C(O)C1O

The same reaction in each source database:
- ModelSEED: H2O + Mannan = 16-Alpha-D-Mannan-Backbones + MANNOSE

Names: mannan 1,2-(1,3)-alpha-mannosidase; (1->2)-(1->3)-alpha-D-mannan mannohydrolase; 1,2-1,3-alpha-D-mannan mannohydrolase; 3.2.1.77-RXN.c; exo-1,2-1,3-alpha-mannosidase
EC numbers: 3.2.1.77 (mannan 1,2-(1,3)-alpha-mannosidase)
Source identifiers: ModelSEED rxn17992
MetaNetX MNXR174381
